L-leucine biosynthesis in Brucella abortus (strain 2308)

Class: Amino-acid biosynthesis

Sub-pathway: L-leucine from 3-methyl-2-oxobutanoate
Step 2 of 4: 3-isopropylmalate dehydratase large subunit, gene leuC (BAB1_1905), UniProt Q2YLP7, EC 4.2.1.33
  (2R,3S)-3-isopropylmalate = (2S)-2-isopropylmalate [RHEA:32287]
  Cofactors: [4Fe-4S] cluster
  Function: Catalyzes the isomerization between 2-isopropylmalate and 3-isopropylmalate, via the formation of 2-isopropylmaleate.
  Evidence for the pathway: by sequence model
Step 2 of 4: 3-isopropylmalate dehydratase small subunit, gene leuD (BAB2_0353), UniProt Q2YL51, EC 4.2.1.33
  (2R,3S)-3-isopropylmalate = (2S)-2-isopropylmalate [RHEA:32287]
  Function: Catalyzes the isomerization between 2-isopropylmalate and 3-isopropylmalate, via the formation of 2-isopropylmaleate.
  Evidence for the pathway: by sequence model
Step 3 of 4: 3-isopropylmalate dehydrogenase, gene leuB (BAB2_0346), UniProt Q2YL58, EC 1.1.1.85
  (2R,3S)-3-isopropylmalate + NAD(+) = 4-methyl-2-oxopentanoate + CO2 + NADH [RHEA:32271]
  Cofactors: Mg(2+), Mn(2+)
  Location: Cytoplasm
  Evidence for the pathway: by sequence model
